MNXR99204: Fatty-acid-CoA ligase (hexanoate transport via vectoral Co-A coupling)

Reaction: PMF [side 1] + hexanoyl-CoA [side 1] + diphosphate [side 1] + AMP [side 1] = PMF [side 2] + hexanoate [side 2] + ATP [side 1] + CoA [side 1]
Mass and charge balanced. Transport between compartments.
Compounds:
- PMF (MNXM01; mnx:PMF), H, charge 1, SMILES [H+]
- hexanoyl-CoA (MNXM1103616; chebi:62620), C27H42N7O17P3S, charge -4, SMILES CCCCCC(=O)SCCNC(=O)CCNC(=O)[C@H](O)C(C)(C)COP(=O)([O-])OP(=O)([O-])OC[C@H]1O[C@@H](N2C=NC3=C2N=CN=C3N)[C@H](O)[C@@H]1OP(=O)([O-])[O-]
- diphosphate (MNXM11; chebi:33019), HO7P2, charge -3, SMILES [H]OP(=O)([O-])OP(=O)([O-])[O-]
- AMP (MNXM728294; chebi:456215), C10H12N5O7P, charge -2, SMILES NC1=NC=NC2=C1N=CN2[C@@H]1O[C@H](COP(=O)([O-])[O-])[C@@H](O)[C@H]1O
- hexanoate (MNXM1653; chebi:17120), C6H11O2, charge -1, SMILES CCCCCC(=O)[O-]
- ATP (MNXM3; chebi:30616), C10H12N5O13P3, charge -4, SMILES NC1=NC=NC2=C1N=CN2[C@@H]1O[C@H](COP(=O)([O-])OP(=O)([O-])OP(=O)([O-])[O-])[C@@H](O)[C@H]1O
- CoA (MNXM727276; chebi:57287), C21H32N7O16P3S, charge -4, SMILES CC(C)(COP(=O)([O-])OP(=O)([O-])OC[C@H]1O[C@@H](N2C=NC3=C2N=CN=C3N)[C@H](O)[C@@H]1OP(=O)([O-])[O-])[C@@H](O)C(=O)NCCC(=O)NCCS

The same reaction in each source database:
- BiGG FACOAL60t2pp (Fatty-acid-CoA ligase (hexanoate transport via vectoral Co-A coupling)): AMP C10H12N5O7P [cytosol] + H+ [cytosol] + Hexanoyl-CoA (n-C6:0CoA) [cytosol] + Diphosphate [cytosol] = ATP C10H12N5O13P3 [cytosol] + Coenzyme A [cytosol] + H+ [periplasm] + Hexanoate (n-C6:0) [periplasm]
